Caption: Thrombin induces long-term potentiation of reactivity to afferent stimulation and saturates tetanus-induced LTP. A, B, Application of thrombin (1 U/ml; A) as well as the PAR1 receptor agonist, PAR1-AP (B), produces a gradual increase in population EPSP in stratum radiatum CA1, without affecting population presynaptic volleys (top traces). C, Thrombin-induced LTP is blocked by the PAR1 receptor antagonist SCH79797, which does not affect tetanic LTP. D, Thrombin induces LTP in a naive pathway without affecting an already saturated pathway, which was previously exposed to three tetanic stimulations. E, A short (10 min) application of thrombin produces a saturating LTP; a tetanic stimulation to the same pathway, adjusted to submaximal level (downward arrow), is able to produce a short-term but not a long-term potentiation. F, Once thrombin-induced LTP has been established, it cannot be blocked by later application of SCH79797, nor could it be further potentiated by a second sustained application of the drug, applied to an adjusted response level (downward arrow). G, Low concentration of PAR1-AP amplifies the ability of a short tetanic stimulation to produce LTP. Short tetanic stimulation applied before PAR1-AP was able to produce a short-lasting but no long-lasting potentiation. PAR1-AP at a low concentration (0.5 μm) did not affect responses to the stimulation, but was able to convert a short into a long-lasting potentiation to short stimulation applied later. H, Thrombin-induced LTP is partially blocked by application of the NR2B antagonist, ifenprodil, as is the potentiation produced by the tetanic stimulation. I, The NMDA antagonist APV totally blocks thrombin-induced LTP, but after washout of the drug, tetanic LTP is completely normal. Averaged EPSP slopes are plotted versus time. Representative traces at indicated times (a, b) are shown on top of each section. Upward arrows indicate the time of HFS.
Paper: Thrombin Induces Long-Term Potentiation of Reactivity to Afferent Stimulation and Facilitates Epileptic Seizures in Rat Hippocampal Slices: Toward Understanding the Functional Consequences of Cerebrovascular Insults. Nicola Maggio, et al. J Neurosci. 2008 Jan 16;28(3):732-736. PMC6670357, F1
Pathway figure: Thrombin induces long-term potentiation of reactivity to afferent stimulation and saturates tetanus-induced LTP
